# NOD2
Organism: Homo sapiens
Protein name: Nucleotide-binding oligomerization domain-containing protein 2

Ligands in cell-cell communication lists:
Polyethylene glycol: listed by MetaLinksDB; metabolite binding; score 563